Regulon: Bphy_4590 regulon
Organism: Burkholderia vietnamiensis G4
Source: RegPrecise 3
Regulator type: Transcription factor
Regulation mode: repressor
Size: 4 genes in 2 operons
Method: comparative genomics reconstruction; positions are relative to the first gene's start codon
Biological process: Sugar utilization
Regulator family: LacI
Regulator locus tag: Bcep1808_1422
Regulog: Bphy_4590 - Burkholderia

Regulated operons:
Operon Bphy_4591-Bphy_4592-COG0329
  Site: AAATGTAAGCGATTACATTG at -21 (score 6.7)
  Bphy_4591 (Bcep1808_1423): Predicted sugar kinase
  Bphy_4592 (Bcep1808_1424): Predicted sugar transporter
  COG0329 (Bcep1808_1425): predited dihydrodipicolinate synthase/N-acetylneuraminate lyase family protein
Operon Bphy_4590
  Site: CAATGTAATCGCTTACATTT at -240 (score 6.9)
  Bphy_4590 (Bcep1808_1422): Predicted transcriptional regulator, LacI family
